One subsystem of OptFlux repository model AraGEM, a genome-scale metabolic model of Arabidopsis thaliana: 23 reactions and 34 genes.

1. carbonic anhydrase 1, chloroplast / carbonate dehydratase 1 (CA1), EC 4.2.1.1
   H2O_m + CO2_m → H+_m + HCO3-  (mitochondrion)
   Genes: ACA5 or ACA7 or BCA3 or BCA6 or BCA4 or ACA2 or CA1 or ACA1 or ACA4 or ACA6 or ACA3 or CA2

2. glutamate dehydrogenase, putative, mitochondrial, EC 1.4.1.2, 1.4.1.4
   L-Glutamate_m + NAD+ + H2O_m → 2-Oxoglutarate_m + NH3_m + NADH + H+_m  (mitochondrion)
   Genes: AT1G51720

3. glutamate-ammonia ligase (EC 6.3.1.2) precursor, chloroplast (clone lambdaAtgsl1) (pir||S18600); chloroplast and mitochondrial
   ATP_m + L-Glutamate_m + NH3_m → ADP_m + Orthophosphate_m + L-Glutamine_m  (mitochondrion)
   Genes: GLN1;5 or GLN1.3 or GS2 or GSR 1

4. phenylalanine ammonia-lyase 1 (PAL1), EC 4.3.1.24, 4.3.1.25
   L-Phenylalanine ⇌ trans-Cinnamate + NH3_c  (cytosol)
   Genes: PAL1 or PAL4 or PAL2 or PAL3

5. glutamine synthetase, putative, cytosolic, EC 6.3.1.2
   ATP_c + L-Glutamate_c + NH3_c ⇌ ADP_c + Orthophosphate_c + L-Glutamine_c  (cytosol)
   Genes: GLN1;5 or GLN1.3 or GS2 or GSR 1

6. Carbon-dioxide:ammonia ligase, EC 6.3.4.16
   2 ATP_c + NH3_c + CO2_c + H2O_c ⇌ 2 ADP_c + Orthophosphate_c + Carbamoyl phosphate  (cytosol)
   Genes: CARB

7. glutamate synthase [NADH], chloroplast, putative, EC 1.4.1.13
   L-Glutamine_c + 2-Oxoglutarate_c + NADPH + H+_c → 2 L-Glutamate_c + NADP+  (cytosol)
   Genes: GLT1 Closed in the default model.

8. glutamate dehydrogenase, putative, EC 1.4.1.2, 1.4.1.3
   L-Glutamate_c + NAD+ + H2O_c → 2-Oxoglutarate_c + NH3_c + NADH + H+_c  (cytosol)
   Genes: GDH3 or GDH2 or GDH1

9. ferredoxin--nitrite reductase, putative, EC 1.7.7.1
   Nitrite_c + 6 Reduced ferredoxin + 7 H+_c → NH3_c + 2 H2O_c + 6 Oxidized ferredoxin  (cytosol)
   Genes: NIR1

10. carbonic anhydrase 1, chloroplast / carbonate dehydratase 1 (CA1), EC 4.2.1.1
   H2O_c + CO2_c → H+_c + HCO3-  (cytosol)
   Genes: ACA5 or ACA7 or BCA3 or BCA6 or BCA4 or ACA2 or CA1 or ACA1 or ACA4 or ACA6 or ACA3 or CA2

11. cyanate lyase family, EC 4.2.1.104
   Cyanate + H+_c + HCO3- ⇌ CO2_c + Carbamate  (cytosol)
   Genes: CYN

12. aminomethyltransferase, putative, EC 2.1.2.10
   Glycine_c + Tetrahydrofolate + NAD+ ⇌ 5,10-Methylenetetrahydrofolate + NH3_c + CO2_c + NADH + H+_c  (cytosol)
   Genes: AT1G11860

13. nitrate reductase 2 (NR2), EC 1.7.1.2
   Nitrate_c + NADH + H+_c → Nitrite_c + NAD+ + H2O_c  (cytosol)

14. asparaginase, EC 3.5.1.38
   L-Asparagine + H2O_c → L-Aspartate_c + NH3_c  (cytosol)

15. asparagine synthetase 1 [glutamine-hydrolyzing] / glutamine-dependent asparagine synthetase 1 (ASN1), EC 6.3.5.4
   ATP_c + L-Aspartate_c + L-Glutamine_c + H2O_c → AMP_c + Pyrophosphate_c + L-Asparagine + L-Glutamate_c  (cytosol)
   Genes: ASN1 or ASN3 or ASN2

16. L-Cystathionine Lysteine-lyase (deaminating), EC 4.4.1.1
   L-Cysteine + NH3_c + 2-Oxobutanoate → L-Cystathionine + H2O_c  (cytosol)

17. nitrilase 2 (NIT2), EC 3.5.5.2, 3.5.5.5, 3.5.5.7
   Nitrile + 2 H2O_c → Carboxylate + NH3_c  (cytosol)

18. glutamate synthase, chloroplast (GLU2) / ferredoxin-dependent glutamate synthase (Fd-GOGAT 2), EC 1.4.7.1
   L-Glutamine_p + 2-Oxoglutarate_p + 2 Reduced ferredoxin → 2 L-Glutamate_p + 2 Oxidized ferredoxin  (plastid)
   Genes: GLU2 or GLU1

19. glutamate-ammonia ligase (EC 6.3.1.2) precursor, chloroplast (clone lambdaAtgsl1) (pir||S18600); chloroplast and mitochondrial
   ATP_p + L-Glutamate_p + NH3_p → ADP_p + Orthophosphate_p + L-Glutamine_p  (plastid)
   Genes: GLN1;5 or GLN1.3 or GS2 or GSR 1

20. Carbon-dioxide:ammonia ligase, EC 6.3.4.16
   2 ATP_p + NH3_p + CO2_p + H2O_p ⇌ 2 ADP_p + Orthophosphate_p + Carbamoyl phosphate  (plastid)
   Genes: CARB Closed in the default model.

21. glutamate synthase, NADH-dependent glutamate synthase, located in plastid, EC 1.4.1.14
   L-Glutamine_p + 2-Oxoglutarate_p + NADH + H+_p → 2 L-Glutamate_p + NAD+  (plastid)
   Genes: GLT1 Closed in the default model.

22. carbonic anhydrase 1, chloroplast / carbonate dehydratase 1 (CA1), EC 4.2.1.1
   H2O_p + CO2_p → H+_p + HCO3-  (plastid)
   Genes: ACA5 or ACA7 or BCA3 or BCA6 or BCA4 or ACA2 or CA1 or ACA1 or ACA4 or ACA6 or ACA3 or CA2

23. ferredoxin--nitrite reductase, putative, EC 1.7.7.1
   Nitrite_p + 6 Reduced ferredoxin + 7 H+_p → NH3_p + 2 H2O_p + 6 Oxidized ferredoxin  (plastid)
   Genes: NIR1

Subsystem: Nitrogen metabolism